DRD5 (dopamine receptor D5)
Signalling relations curated in SPIKE. Organism: Homo sapiens.

Member of: Rhodopsin-alpha (family)
Interacts with: GNAZ (IP) [PMID 16189514]; GNA12 (IP) [PMID 16189514]; NCS1 (IP) [PMID 16189514]; GNA13 (IP) [PMID 16189514]